Reaction: H(+) (MNXM1) [side 1] + ADP (MNXM40333) [side 1] + Gly-Cys (MNXM737701) [side 1] + phosphate (MNXM9) [side 1] = ATP (MNXM3) [side 1] + Gly-Cys (MNXM737701) [side 2] + H2O (WATER) [side 1]
Mass and charge balanced. Transport between compartments.
Compounds:
- H(+) (MNXM1; mnx:PROTON), H, charge 1, SMILES [H+]
- ADP (MNXM40333; chebi:456216), C10H12N5O10P2, charge -3, SMILES NC1=NC=NC2=C1N=CN2[C@@H]1O[C@H](COP(=O)([O-])OP(=O)([O-])[O-])[C@@H](O)[C@H]1O
- Gly-Cys (MNXM737701; seedM:cpd15603)
- phosphate (MNXM9; chebi:43474), HO4P, charge -2, SMILES [H]OP(=O)([O-])[O-]
- ATP (MNXM3; chebi:30616), C10H12N5O13P3, charge -4, SMILES NC1=NC=NC2=C1N=CN2[C@@H]1O[C@H](COP(=O)([O-])OP(=O)([O-])OP(=O)([O-])[O-])[C@@H](O)[C@H]1O
- H2O (WATER; mnx:WATER), H2O, charge 0, SMILES [H]O[H]

The same reaction in each source database:
- ModelSEED: H2O [inside] + ATP [inside] + Gly-Cys [outside] = ADP [inside] + Phosphate [inside] + H+ [inside] + Gly-Cys [inside]

Names: Gly-Cys ABC transporters
EC numbers: 3.A.1.5.-
Source identifiers: ModelSEED rxn12848
MetaNetX MNXR137158
